Relations of Homo sapiens USP35 in PhosphoSitePlus, through Pathway Commons

USP35 has its phosphorylation controlled by AKT1 [PMID 18669648, 21983960, 23186163, 23312004, 23749302, 23911959 and 4 more].